OptFlux repository model iJP962: genome-scale metabolic model of an organism that the file does not name

The model has 1070 reactions, 992 metabolites and 962 genes. Metabolites by compartment: cytosol 897, extra_organism 95.
The model file names no subsystems; reactions are grouped by the subsystem or pathway that their identifiers have in BiGG, VMH, KEGG or MetaCyc, so a group may be only a fragment of its pathway.

Subsystems (reactions, genes):
- Reactions with no subsystem: 850, 726
- Transport: 125, 249
- Exchange and demand reactions: 95, 0

Biomass reaction Biomass ppu recon: 18114 dTTP [cytosol] + 1000 AMP [cytosol] + 3 Succinyl-CoA [cytosol] + 140060 CTP [cytosol] + 28964 dCTP [cytosol] + 10 FAD [cytosol] + 400 NADPH [cytosol] + 28964 dGTP [cytosol] + 3000 UDPglucose [cytosol] + 1904 NAD+ [cytosol] + 5335 Pseudomonas putida LPS - common antigen [extra_organism] + 234568 Glycogen [cytosol] + 209 Cardiolipin (PPU) [cytosol] + 450 H+ [cytosol] + 86 Phosphatidylglycerol (PPU) [cytosol] + 30009 Putrescine [cytosol] + 225653 GTP [cytosol] + 18114 dATP [cytosol] + 1354 Phosphatidylethanolamine (PPU) [cytosol] + 50 Acetyl-CoA [cytosol] + 1000 Protein (PPU) [cytosol] + 190082 ATP [cytosol] + 27600 Peptidoglycan subunit of Escherichia coli [cytosol] + 6 CoA [cytosol] + Heme [cytosol] + 151176 UTP [cytosol] + 44298 5-Methyltetrahydrofolate [cytosol] + 130 NADP+ [cytosol] + 50 NADH [cytosol] => 801127 Pyrophosphate [cytosol] + 2000 Orthophosphate [cytosol] + 1000000 Biomass [cytosol]